# References for The Light-sensitive Supramolecular Anion Channel (L-SMAC) Family (TC 1.D.140)

Kerckhoffs, A. and M.J. Langton. (2020). Reversible photo-control over transmembrane anion transport using visible-light responsive supramolecular carriers. Chem Sci 11: 6325-6331.